Pathway figure: Examples of network structures in which a channel between two metabolites provides an alternative route to a conventional pathway
Paper: Capturing Metabolite Channeling in Metabolic Flux Phenotypes. Thomas C.R. Williams, et al. Plant Physiol. 2011 Nov;157(3):981-984. PMC3252163, Figure 1
Possible Homo sapiens genes, matched automatically to the figure's text: NT5E, PAEP, MAL, MTPN

Caption: Examples of network structures in which a channel between two metabolites provides an alternative route to a conventional pathway. A, Orientation conserved metabolism of a symmetric molecule containing two carbon atoms (A) running in parallel with a pathway in which A is released into the bulk medium before conversion to B. If A is derived from an asymmetrically labeled precursor then the orientation of the labeling may be preserved during the conversion of A to B in the channel; whereas if A is released into the bulk medium before conversion to B, the position of the label will be randomized. It follows that the observed labeling in B, and in metabolites derived from it, will reflect the relative fluxes through the channeled (vchan) and unchanneled (v2a and v2b) pathways. B, Example of orientation conserved transfer that might occur in the TCA cycle: The asymmetry in the labeling (*) of fumarate is maintained in the channeled pathway but lost in the unchanneled pathway. C, Scheme in which a channeled flux provides a direct route between molecules A and C, avoiding potential changes in the labeling of B and C via the contribution of vmix. D, Example of a metabolic bypass that might occur in glycolysis: Synthesis of phosphoenolpyruvate via the channel bypasses the contribution of the plastidic triose phosphate pool (pGA3P) to the labeling of the cytosolic triose phosphate pool (cGA3P). In each scheme, the labeling of the products of the competing pathways depends on the relative flux through the two pathways. White circles = unlabeled carbon atoms; shaded circles = labeled carbon atoms.
